Schematic model for the signaling pathway coupling NT3/TrkC to Schwann cell migration
Neurotrophin 3 activation of TrkC induces Schwann cell migration through the c-Jun N-terminal kinase pathway. Junji Yamauchi, et al. Proc Natl Acad Sci U S A. 2003 Nov 25;100(24):14421-14426. PMC283607, F6

Schematic model for the signaling pathway coupling NT3/TrkC to Schwann cell migration. Details are described in Discussion.

Automatic matches of the figure's words to Homo sapiens gene names (unchecked): NTF3, SORT1, NTRK3, CDC42, RAC1, RNASE1, MAPK8, MAPK9, MAPK10
